The Putative Tripartite Zn2+ Transporter (TZT) Family (TC 9.B.10)
============================================================

Transporter Classification Database family. Class 9: Incompletely Characterized Transport Systems; subclass 9.B: Putative transport proteins.

Gaballa et al., 2002 have suggested that the yciABC genes, in Bacillus subtilis, in a single operon, encode a zinc transporter. These genes are regulated by the zinc uptake repressor, Zur. Analysis of a yciA-lacZ fusion indicated that this operon is induced under zinc starvation conditions and derepressed in the zur mutant. Phenotypic analyses suggest that the YciA, YciB, and YciC proteins may function as part of the same Zn(II) transport pathway. Mutation of yciA or yciC, singly or in combination, had little effect on growth of the wild-type strain but significantly impaired the growth of the ycdH mutant under conditions of zinc limitation. Since the YciA, YciB, and YciC proteins are not obviously related to any known transporter family, they may define a new class of metal ion uptake systems. Mutant strains lacking all three identified zinc uptake systems (YciABC, YcdHI-YceA, and ZosA) are dependent on micromolar levels of added zinc for optimal growth. The three proteins, YciA, B and C are annotaed as a GTP cyclohydrolase (FolE2), a transpeptidase (DUF5011), and a metal chaparone protein, respectively. It is quite likely that these proteins do not function in transport in spite of the suggestion of Gaballa et al. (2002).